Pathway figure: Novel anti-HIV therapeutics targeting chemokine receptors and actin regulatory pathways
Paper: Novel anti-HIV therapeutics targeting chemokine receptors and actin regulatory pathways. Mark Spear, et al. Immunol Rev. ;256(1):300-312. PMC3888822, Fig. 2
Automatic matches of the figure's words to Homo sapiens gene names (unchecked): CD4, CDC42, RHOA

Caption: Exhibited are the five tiers of novel anti-HIV pharmacological targets in the chemokine/actin signaling pathway. The two major pathways known to be activated by HIV-1, the Rac1-PAK-LIMK-Cofilin pathway, and the Rac1-WAVE2-Arp2/3 pathway, are also illustrated.
